H3
Signalling relations curated in SPIKE. Organism: Homo sapiens.
Artificially includes all the histone H3 known most important methylated/unmethylated states

Complex with members: H3K27-met, H3K27-unmet, H3K36-met, H3K36-unmet, H3K4-met, H3K4-unmet, H3K79-unmet, H3K9-met, H3K9-unmet, H3K79-met
Interacts with: RAG2 [PMID 18033247, 19139074]